scytodecamide biosynthetic gene cluster from Scytonema sp. UIC 10036 (MIBiG BGC0001880)

Organism: Scytonema sp. UIC 10036 (NCBI taxon 2304196)
Biosynthetic class: ribosomal, RiPP (RiPP type Cyanobactin)
Locus: MN265868.1, positions 1339-9601
Annotation: completeness complete, quality questionable.

Compounds
scytodecamide: C47H85N11O12, 995.6379 Da; SMILES C[C@H](CC)[C@@H](C(N[C@@H](CO)C(N1[C@H](C(N[C@@H](C)C(N[C@@H](CC(C)C)C(N[C@@H](CC(C)C)C(N[C@@H](C)C(N[C@@H](CO)C(N[C@@H](CC(C)C)C(N[C@H](C(N)=O)C(C)C)=O)=O)=O)=O)=O)=O)=O)CCC1)=O)=O)NC; structure evidence: NMR; Mass spectrometry; database ids npatlas:NPA025827

Genes, in cluster order
scdC (QGX02577.1; 56 aa, - strand): cyanobactin biosynthesis PatC/TenC/TruC family protein
scdB (QGX02578.1; 65 aa, - strand): cyanobactin biosynthesis system PatB/AcyB/McaB family
scdMT (QGX02579.1; 587 aa, - strand): methyltransferase. role: tailoring; domain order oMT
scdA (QGX02580.1; 697 aa, - strand): PatA/PatG family cyanobactin maturation protease. role: activation / processing; domains Peptidase_S8, cyanobactin_synth
scdE (QGX02581.1; 70 aa, + strand): ScdE precursor
scdTA (QGX02582.1; 627 aa, + strand): transamidase. role: tailoring; domains GATase_7, Asn_synthase

References: PMID 31769581